Compound: Erythrocentaurin
KEGG compound C22679

## Properties
- Formula: C10H8O3
- Exact mass: 176.0473
- Mol weight: 176.17

## Classification
- Dietary phytochemicals [br08012.html] > Other phytochemicals

## Cross-references
- CAS: 50276-98-7
- PubChem: 497620035
